OptFlux repository model iSR432: Glyoxylate Metabolism
Organism: an organism that the file does not name
1 reaction.

reaction | equation | compartment | EC | gene rule | PMID
glyceratekinase | ATP C10H12N5O13P3 + (R)-Glycerate -> 3-Phospho-D-glycerate + ADP C10H12N5O10P2 + H+ | cytosol | 2.7.1.31 | - | -